MNXR171279: 3-(indol-3-yl)acryloyl-CoA:(R)-3-(indol-3-yl)lactate CoA-transferase

Reaction: (E)-3-(indol-3-yl)acryloyl-CoA + (R)-3-(indol-3-yl)lactate = (R)-3-(indol-3-yl)lactoyl-CoA + (E)-3-(indol-3-yl)acrylate
Mass and charge balanced.
EC numbers: 2.8.3.17 (3-(aryl)acryloyl-CoA:(R)-3-(aryl)lactate CoA-transferase)

The same reaction in each source database:
- KEGG R12493 (3-(indol-3-yl)acryloyl-CoA:(R)-3-(indol-3-yl)lactate CoA-transferase): 3-(Indol-3-yl)acryloyl-CoA + (R)-(Indol-3-yl)lactate <=> 3-Indoleacrylate + (R)-3-(Indol-3-yl)lactoyl-CoA
- MetaCyc RXN-19895: 3-(indol-3-yl)acryloyl-CoA + (R)-3-(indol-3-yl)lactate <=> 3-(indol-3-yl)acrylate + (R)-3-(indol-3-yl)lactoyl-CoA
- Rhea 59252: (R)-3-(indol-3-yl)lactate + (E)-3-(indol-3-yl)acryloyl-CoA = (R)-3-(indol-3-yl)lactoyl-CoA + (E)-3-(indol-3-yl)acrylate
- ModelSEED rxn43343: 3-(indol-3-yl)acryloyl-CoA + (R)-3-(indol-3-yl)lactate = 3-(3-indolyl)acrylic acid + (R)-3-(indol-3-yl)lactoyl-CoA
